Reaction: beta-D-fructose 6-phosphate (MNXM1107898) + H(+) (MNXM1) + ADP (MNXM40333) = D-fructose (MNXM1363862) + ATP (MNXM3)
Mass and charge balanced.

The same reaction in each source database:
- KEGG: ATP + D-Fructose <=> ADP + D-Fructose 6-phosphate
- KEGG: ATP + D-Fructose <=> ADP + beta-D-Fructose 6-phosphate
- Rhea: D-fructose + ATP = D-fructose 6-phosphate + ADP + H(+)
- ModelSEED: ATP + D-Fructose = ADP + H+ + D-fructose-6-phosphate
- ModelSEED: ATP + D-Fructose = ADP + H+ + beta-D-Fructose 6-phosphate
- ModelSEED: ATP + C10906 = ADP + H+ + beta-D-Fructose 6-phosphate

Names: ATP:D-fructose 6-phosphotransferase; Fructokinase; R00760; hexokinase (D-fructose:ATP); R00867; fructokinase (phosphorylating); D-fructokinase; D-fructose(D-mannose)kinase; RXN-11503.c; fructokinase; hexokinase; rxn606_p; rxn606_m; rxn300_m; rxn300_p; RXN-11503.n
EC numbers: 2.7.1.1 (hexokinase); 2.7.1.4 (fructokinase)
Source identifiers: KEGG R00760, KEGG R00867, Rhea 16125, ModelSEED rxn00547, ModelSEED rxn15081, ModelSEED rxn21891, ModelSEED rxn32657, ModelSEED rxn32658, ModelSEED rxn33495, ModelSEED rxn33497, ModelSEED rxn38343
MetaNetX MNXR106668
